Organism: Pseudomonas fluorescens (strain ATCC BAA-477 / NRRL B-23932 / Pf-5)

Sub-pathway: sulfite from sulfate
Step 1 of 3: Sulfate adenylyltransferase subunit 2, gene cysD (PFL_0935), UniProt Q4KI67, EC 2.7.7.4
  sulfate + ATP + H(+) = adenosine 5'-phosphosulfate + diphosphate [RHEA:18133]
  Evidence for the pathway: by sequence model

Pathway: hydrogen sulfide biosynthesis (sulfur metabolism) in Pseudomonas fluorescens (strain ATCC BAA-477 / NRRL B-23932 / Pf-5).
